A compound

Properties
  Formula: C16H16ClNO3
  Exact mass: 305.0819
  Mol weight: 305.75

The compound described above: Fenoldopam
KEGG compound C07693

Comment
  Same as: D07946

Cross-references
  CAS: 67227-56-9
  PubChem: 9895
  ChEBI: 5002
  NIKKAJI: J23.754J
